MNXR189792: Phosphatidylinositol-3, 4, 5-Trisphosphate 3-Phosphatase

Reaction: 1-Phosphatidyl-1D-myo-inositol 4-phosphate (Homo sapiens) + phosphate = Phosphatidylinositol-3,4-bisphosphate (Homo sapiens) + H2O
Mass and charge balanced.
Compounds:
- 1-Phosphatidyl-1D-myo-inositol 4-phosphate (Homo sapiens) (MNXM1103886; biggM:pail4p_hs), C11H15O16P2*2, charge -3, SMILES [*]C(=O)OC[C@H](COP(=O)([O-])O[C@H]1[C@H](O)[C@@H](O)[C@H](OP(=O)([O-])[O-])[C@@H](O)[C@H]1O)OC([*])=O
- phosphate (MNXM9; chebi:43474), HO4P, charge -2, SMILES [H]OP(=O)([O-])[O-]
- Phosphatidylinositol-3,4-bisphosphate (Homo sapiens) (MNXM1104261; biggM:pail34p_hs), C11H14O19P3*2, charge -5, SMILES [*]C(=O)OC[C@H](COP(=O)([O-])O[C@H]1[C@H](O)[C@@H](O)[C@H](OP(=O)([O-])[O-])[C@@H](OP(=O)([O-])[O-])[C@H]1O)OC([*])=O
- H2O (WATER; mnx:WATER), H2O, charge 0, SMILES [H]O[H]

The same reaction in each source database:
- BiGG HMR_6550 (Phosphatidylinositol-3, 4, 5-Trisphosphate 3-Phosphatase): Phosphate + 1-Phosphatidyl-1D-myo-inositol 4-phosphate (Homo sapiens) = H2O H2O + Phosphatidylinositol-3,4-bisphosphate (Homo sapiens)
- BiGG PI34P3Pn (Phosphatidylinositol-3,4-bisphosphate 3-phosphatase, nuclear): Phosphate + 1-Phosphatidyl-1D-myo-inositol 4-phosphate (Homo sapiens) = H2O H2O + Phosphatidylinositol-3,4-bisphosphate (Homo sapiens)
